Established and putative signaling pathways coupled to KISS1R
Kisspeptin/KISS1R System in Breast Cancer. Donna Cvetković, et al. J Cancer. 2013;4(8):653-661. PMC3805993, Fig 1

Established and putative signaling pathways coupled to KISS1R. KISS1R is a Gq/11-coupled receptor, resulting in the activation of the primary effector phospholipase C (PLC) and associated secondary effectors such as protein kinase C (PKC) and ERK1/2. KISS1R can also signal via G protein-independent (β-arrestin-dependent) pathway to also activate ERK1/2. KISS1R activates several secondary effectors including p38, phosphatidylinositol-3-kinase (PI3K) but it is not yet known through which pathway they are activated.

Automatic matches of the figure's words to Homo sapiens gene names (unchecked): PLCD1, PIK3CD, PLCG2, PLCG1, PRKCQ, PLCD3, PLCB2, PLCB4, PIK3CA, PIK3CB, PRKCG, PLCB3, PRKCD, PRKCE, PIK3R3, PRKCB, PRKCI, MAPK12, PIK3R4, PLCB1, PLCE1, PIK3R5, PLCD4, PLCZ1, PIK3CG, PRKCZ, MAPK3, MAPK11, AKT1, PRKCH, AKT2, PRKD3, MAPK13, PIK3R6, PRKCA, MAPK14, MAPK1, AKT3
